Terpenoid Alkaloid Biosynthesis

ModelSEED biochemistry holds 69 reactions in this class.

Broader classes: Indole Alkaloid Biosynthesis; Alkaloid Biosynthesis; Nitrogen-Containing Secondary Compound Biosynthesis; Terpenoid Biosynthesis; Secondary Metabolite Biosynthesis

Pathways whose reactions all fall in this class (3):
- ajmaline and sarpagine biosynthesis (31 reactions)
- secologanin and strictosidine biosynthesis (21 reactions)
- vindoline and vinblastine biosynthesis (19 reactions)